Pathway figure: Induction of a Stringent Metabolic Response in Intracellular Stages of Leishmania mexicana Leads to Increased Dependence on Mitochondrial Metabolism
Paper: Induction of a Stringent Metabolic Response in Intracellular Stages of Leishmania mexicana Leads to Increased Dependence on Mitochondrial Metabolism. Eleanor C. Saunders, et al. PLoS Pathog. 2014 Jan;10(1):e1003888. PMC3900632, Figure 8

Caption: Key pathways of carbon utilization in L. mexicana promastigotes (A) and amastigotes (B) are represented. Major carbon sources (blue box) and overflow metabolites (open box) detected in this study are shown. Fluxes through dotted pathways are down-regulated relative to the other stage. Steps inhibited by NaFAc and MSO are indicated. Abbreviations used, αKG, α-ketoglutarate; AcCoA, acetyl-CoA; Ala, alanine; Asp, aspartate; Cit, citrate; Fum, fumarate; FA, fatty acids; G6P, glucose 6-phosphate; G3P, glyceraldehyde 3-phosphate; Gln, glutamine; Glu, glutamate; Mal, malate; OAA, oxaloacetate; OAc, acetate; PEP, phosphoenolpyruvate; PPP, pentose phosphate pathway; Pro, proline; Pyr, pyruvate; SCoA, succinyl-CoA; Suc, succinate; TCA, tricarboxylic acid cycle.
